RHEA:18237: gentisate 1,2-dioxygenase

Enzyme classification: EC 1.13.11.4, gentisate 1,2-dioxygenase
Equation: 2,5-dihydroxybenzoate + O2 = 3-maleylpyruvate + H(+)
Participants:
- 2,5-dihydroxybenzoate: CHEBI:58044; formula C7H5O4, charge -1; SMILES O=C([O-])c1cc(O)ccc1O
- O2 [dioxygen]: CHEBI:15379; formula O2, charge 0; SMILES O=O
- 3-maleylpyruvate [3-maleylpyruvate(2−)]: CHEBI:16727; formula C7H4O6, charge -2; SMILES O=C([O-])/C=C\C(=O)CC(=O)C(=O)[O-]
- H(+) [hydron]: CHEBI:15378; formula H, charge 1; SMILES [H+]
Reaction SMILES (left to right): O=C([O-])C1=C(O)C=CC(O)=C1.O=O>>O=C([O-])/C=C\C(=O)CC(=O)C(=O)[O-].[H+]
Status: approved, chemically balanced.
Gene Ontology function: GO:0047922 gentisate 1,2-dioxygenase activity
Cross-references: MetaCyc GENTISATE-12-DIOXYGENASE-RXN; KEGG R02656

Enzymes curated in Swiss-Prot (5 proteins, 4 organisms):
- Aquipseudomonas alcaligenes (Pseudomonas alcaligenes): hbzE, Gentisate 1,2 dioxygenase 2 (Q0QFQ2; physiological direction left-to-right; experimental; PMID:17720458); xlnE, Gentisate 1,2 dioxygenase 1 (Q9S3U6; physiological direction left-to-right; experimental; PMID:10049846, PMID:16237038)
- Haloferax sp: gdoA, Gentisate 1,2-dioxygenase (Q330M9; experimental; PMID:9827334)
- Ralstonia sp: nagI, Gentisate 1,2-dioxygenase (O86041; experimental; PMID:11133965)
- Streptomyces sp: sdgD, Gentisate 1,2-dioxygenase (Q7X284; experimental; PMID:15006746)

Literature: PMID:11133965, PMID:2266121, PMID:9827334
